A biosynthetic gene cluster
Organism: Streptomyces flavimicrosus strain HMX112 (NCBI taxon 3390850)
Biosynthetic class: NRPS, Type I
Locus: JBKKQZ010000001.1, positions 4787421-4828123. Evidence linking the locus to the compound: Correlation of genomic and metabolomic data [doi:10.3389/fmicb.2026.1759196]
Annotation: completeness unknown, quality questionable.

References: doi:10.3389/fmicb.2026.1759196

This cluster makes Thiolutin (MIBiG BGC0003348).

Compounds
Thiolutin: C8H8N2O2S2, 228.0027 Da; SMILES CC(=O)NC1=C2C(=CSS2)N(C1=O)C; bioactivity: Antibiotic (antibacterial); structure evidence: NMR [doi:10.3389/fmicb.2026.1759196]; Mass spectrometry [doi:10.3389/fmicb.2026.1759196]; database ids npatlas:NPA005113, pubchem:6870